MNXR154364: arabinose modified core oligosaccharide lipid A transport via vector periplasm to extracellular

Reaction: 4 Amino 4 deoxy L arabinose modified core oligosaccharide lipid A (MNXM1092517) = Periplasmic lipid A binding protein (MNXM148424) + 4-Amino-4-deoxy-L-arabinose modified core oligosaccharide lipid A (MNXM735042)
Not balanced or not checked.

The same reaction in each source database:
- BiGG ACOLIPAt1ex (arabinose modified core oligosaccharide lipid A transport via vector periplasm to extracellular): 4 Amino 4 deoxy L arabinose modified core oligosaccharide lipid A C181H314N3O103P4 = 4-Amino-4-deoxy-L-arabinose modified core oligosaccharide lipid A + Periplasmic lipid A binding protein
